Left side:
- (11Z,14Z,17Z,20Z)-hexacosatetraenoyl-CoA [(11Z,14Z,17Z,20Z)-hexacosatetraenoyl-CoA(4−)]: CHEBI:74282; formula C47H74N7O17P3S, charge -4; SMILES CCCCC/C=C\C/C=C\C/C=C\C/C=C\CCCCCCCCCC(=O)SCCNC(=O)CCNC(=O)[C@H](O)C(C)(C)COP(=O)([O-])OP(=O)([O-])OC[C@H]1O[C@@H](n2cnc3c(N)ncnc32)[C@H](O)[C@@H]1OP(=O)([O-])[O-]
- malonyl-CoA [malonyl-CoA(5−)]: CHEBI:57384; formula C24H33N7O19P3S, charge -5; SMILES CC(C)(COP(=O)([O-])OP(=O)([O-])OC[C@H]1O[C@@H](n2cnc3c(N)ncnc32)[C@H](O)[C@@H]1OP(=O)([O-])[O-])[C@@H](O)C(=O)NCCC(=O)NCCSC(=O)CC(=O)[O-]
- H(+) [hydron]: CHEBI:15378; formula H, charge 1; SMILES [H+]
Right side:
- (13Z,16Z,19Z,22Z)-3-oxooctacosatetraenoyl-CoA [(13Z,16Z,19Z,22Z)-3-oxooctacosatetraenoyl-CoA(4−)]: CHEBI:74283; formula C49H76N7O18P3S, charge -4; SMILES CCCCC/C=C\C/C=C\C/C=C\C/C=C\CCCCCCCCCC(=O)CC(=O)SCCNC(=O)CCNC(=O)[C@H](O)C(C)(C)COP(=O)([O-])OP(=O)([O-])OC[C@H]1O[C@@H](n2cnc3c(N)ncnc32)[C@H](O)[C@@H]1OP(=O)([O-])[O-]
- CO2 [carbon dioxide]: CHEBI:16526; formula CO2, charge 0; SMILES O=C=O
- CoA [coenzyme A(4−)]: CHEBI:57287; formula C21H32N7O16P3S, charge -4; SMILES CC(C)(COP(=O)([O-])OP(=O)([O-])OC[C@H]1O[C@@H](n2cnc3c(N)ncnc32)[C@H](O)[C@@H]1OP(=O)([O-])[O-])[C@@H](O)C(=O)NCCC(=O)NCCS
Reaction SMILES (left to right): CCCCC/C=C\C/C=C\C/C=C\C/C=C\CCCCCCCCCC(=O)SCCNC(=O)CCNC(=O)[C@H](O)C(C)(C)COP(=O)([O-])OP(=O)([O-])OC[C@H]1O[C@@H](N2C=NC3=C2N=CN=C3N)[C@H](O)[C@@H]1OP(=O)([O-])[O-].CC(C)(COP(=O)([O-])OP(=O)([O-])OC[C@H]1O[C@@H](N2C=NC3=C2N=CN=C3N)[C@H](O)[C@@H]1OP(=O)([O-])[O-])[C@@H](O)C(=O)NCCC(=O)NCCSC(=O)CC(=O)[O-].[H+]>>CCCCC/C=C\C/C=C\C/C=C\C/C=C\CCCCCCCCCC(=O)CC(=O)SCCNC(=O)CCNC(=O)[C@H](O)C(C)(C)COP(=O)([O-])OP(=O)([O-])OC[C@H]1O[C@@H](N2C=NC3=C2N=CN=C3N)[C@H](O)[C@@H]1OP(=O)([O-])[O-].O=C=O.CC(C)(COP(=O)([O-])OP(=O)([O-])OC[C@H]1O[C@@H](N2C=NC3=C2N=CN=C3N)[C@H](O)[C@@H]1OP(=O)([O-])[O-])[C@@H](O)C(=O)NCCC(=O)NCCS
Status: approved, chemically balanced.

Enzymes curated in Swiss-Prot (4 proteins, 4 organisms):
- Homo sapiens (Human): ELOVL4, Very long chain fatty acid elongase 4 (Q9GZR5; physiological direction left-to-right; by similarity)
- Macaca fascicularis (Crab-eating macaque) (Cynomolgus monkey): ELOVL4, Very long chain fatty acid elongase 4 (Q95K73; physiological direction left-to-right; by similarity)
- Macaca mulatta (Rhesus macaque): ELOVL4, Very long chain fatty acid elongase 4 (Q3S8M4; physiological direction left-to-right; by similarity)
- Mus musculus (Mouse): Elovl4, Very long chain fatty acid elongase 4 (Q9EQC4; physiological direction left-to-right; curator inference; PMID:22158834)

Literature: PMID:22158834

These participants make up RHEA:36907: (11Z,14Z,17Z,20Z)-hexacosatetraenoyl-CoA + malonyl-CoA + H(+) = (13Z,16Z,19Z,22Z)-3-oxooctacosatetraenoyl-CoA + CO2 + CoA
Gene Ontology function: GO:0009922 fatty acid elongase activity
Specific form of: a very-long-chain acyl-CoA + malonyl-CoA + H(+) = a very-long-chain 3-oxoacyl-CoA + CO2 + CoA (RHEA:32727)
